4-hydroxy-2,2'-bipyrrole-5-carbaldehyde (cpd32328) in ModelSEED biochemistry

formula C9H8N2O2, charge 0, mass 176.174; SMILES O=Cc1[nH]c(-c2ccc[nH]2)cc1O; InChIKey XIVRMAVPWKOXMR-UHFFFAOYSA-N

Synonyms: HBC

MetaCyc CPD-17012

Formed in:
- NAD-P-OR-NOP + 4-hydroxy-2,2'-bipyrrole-5-methanol <=> H+ + NADH-P-OR-NOP + 4-hydroxy-2,2'-bipyrrole-5-carbaldehyde (rxn43530)
Consumed in:
- S-Adenosyl-L-methionine + 4-hydroxy-2,2'-bipyrrole-5-carbaldehyde <=> S-Adenosyl-homocysteine + H+ + 4-methoxy-2,2'-bipyrrole-5-carbaldehyde (rxn41254)
- ATP + 4-hydroxy-2,2'-bipyrrole-5-carbaldehyde + 2-methyl-3-pentyl-1H-pyrrole <=> ADP + Phosphate + H+ + norprodigiosin (rxn44714)